N-acetylornithine carbamoyltransferase
Rhea reaction RHEA:18609

Enzyme classification: EC 2.1.3.9, N-acetylornithine carbamoyltransferase
Equation: N(2)-acetyl-L-ornithine + carbamoyl phosphate = N(2)-acetyl-L-citrulline + phosphate + H(+)
Participants:
- N(2)-acetyl-L-ornithine [N2-acetyl-L-ornithine zwitterion]: CHEBI:57805; formula C7H14N2O3, charge 0; SMILES CC(=O)N[C@@H](CCC[NH3+])C(=O)[O-]
- carbamoyl phosphate [carbamoyl phosphate(2−)]: CHEBI:58228; formula CH2NO5P, charge -2; SMILES NC(=O)OP(=O)([O-])[O-]
- N(2)-acetyl-L-citrulline [N-acetyl-L-citrullinate]: CHEBI:58765; formula C8H14N3O4, charge -1; SMILES CC(=O)N[C@@H](CCCNC(N)=O)C(=O)[O-]
- phosphate [hydrogenphosphate]: CHEBI:43474; formula HO4P, charge -2; SMILES O=P([O-])([O-])O
- H(+) [hydron]: CHEBI:15378; formula H, charge 1; SMILES [H+]
Reaction SMILES (left to right): CC(=O)N[C@@H](CCC[NH3+])C(=O)[O-].NC(=O)OP(=O)([O-])[O-]>>CC(=O)N[C@@H](CCCNC(N)=O)C(=O)[O-].O=P([O-])([O-])O.[H+]
Status: approved, chemically balanced.
Gene Ontology function: GO:0043857 N-acetylornithine carbamoyltransferase activity
Cross-references: MetaCyc 2.1.3.9-RXN; KEGG R07245

Enzymes curated in Swiss-Prot (4 proteins, 4 organisms):
- Xanthomonas campestris pv. campestris (strain ATCC 33913 / DSM 3586 / NCPPB 528 / LMG 568 / P 25): argF', N-acetylornithine carbamoyltransferase (Q8P8J2; physiological direction left-to-right; experimental; PMID:16585758)
- Xanthomonas citri pv. citri (strain 306): argF', N-acetylornithine carbamoyltransferase (Q8PK25; physiological direction left-to-right; by similarity)
- Xylella fastidiosa (strain 9a5c): argF', N-acetylornithine carbamoyltransferase (Q9PEN0; physiological direction left-to-right; by similarity)
- Xylella fastidiosa (strain Temecula1 / ATCC 700964): argF', N-acetylornithine carbamoyltransferase (Q87EL4; physiological direction left-to-right; by similarity)

Literature: PMID:16585758, PMID:15731101
